Curated chemical-gene interactions, Comparative Toxicogenomics Database
Organism: Homo sapiens

Interactions in context:
- [aspartyl-glutamyl-valyl-aspartal results in decreased activity of CASP3 protein] promotes the reaction [[the compound results in decreased activity of CASP1 protein] which results in decreased susceptibility to Resveratrol] (PMID 9680369)
- [the compound results in decreased activity of CASP1 protein] promotes the reaction [[aspartyl-glutamyl-valyl-aspartal results in decreased activity of CASP3 protein] which results in decreased susceptibility to Resveratrol] (PMID 9680369)
- [the compound results in decreased activity of CASP1 protein] which results in decreased susceptibility to Resveratrol (PMID 9680369)
- the compound analog inhibits the reaction [tetrachlorobenzoquinone results in increased cleavage of GSDMD protein] (PMID 30378427)
- the compound analog inhibits the reaction [CD 437 results in increased cleavage of SP1 protein] (PMID 9343396)

Compound: tyrosyl-valyl-alanyl-aspartal (MeSH C118632)
